Rabggtb, Rab geranylgeranyl transferase, b subunit (Mus musculus)

Lipid-related gene in the LIPID MAPS Proteome Database (LMP004886). Gene ID 19352. UniProt P53612, Q3TVF4.

Synonyms: -
Map Location: 3 H3 3 78.76 cM
EC Number: 2.5.1.60
Catalytic Activity: Geranylgeranyl diphosphate + protein-cysteine = S-geranylgeranyl-protein + diphosphate. {ECO:0000269 PubMed:21520375}.
Cofactor: Name=Zn(2+); Xref=ChEBI:CHEBI:29105; Evidence={ECO:0000269 PubMed:21520375}; Note=Binds 1 zinc ion per subunit. {ECO:0000269 PubMed:21520375};
Enzyme Regulation: The enzymatic reaction requires the aid of a Rab escort protein (also called component A), such as CHM.
Function: Catalyzes the transfer of a geranylgeranyl moiety from geranylgeranyl diphosphate to both cysteines of Rab proteins with the C-terminal sequence -XXCC, -XCXC and -CCXX, such as RAB1A, RAB3A, RAB5A and RAB7A. {ECO:0000269 PubMed:21520375}.
Induction: Increased dramatically by cycloheximide (CHX) treatment within a short time (as early as 2 hours). Actinomycin D was used to determine the half-life, CHX treatment resulted in a dramatic increase of the half-life from 8 hours to greater than 12 hours. {ECO:0000269 PubMed:9031634}.
Similarity: Belongs to the protein prenyltransferase subunit beta family. {ECO:0000305}.
Similarity: Contains 6 PFTB repeats. {ECO:0000305}.
Subunit: Heterotrimer composed of RABGGTA, RABGGTB and CHM; within this trimer, RABGGTA and RABGGTB form the catalytic component B, while CHM (component A) mediates peptide substrate binding. The Rab GGTase dimer (RGGT) interacts with CHM (component A) prior to Rab protein binding; the association is stabilized by geranylgeranyl pyrophosphate (GGpp). The CHM:RGGT:Rab complex is destabilized by GGpp. Interaction of RABGGTB with prenylated PTP4A2 precludes its association with RABGGTA and inhibits enzyme activity (By similarity). {ECO:0000250}.
Tissue Specificity: Ubiquitous. Detected in all the major organs in adult animals. {ECO:0000269 PubMed:9031634}.
GO function: Rab geranylgeranyltransferase activity (ISS); Rab GTPase binding (ISS); zinc ion binding (ISS)
GO process: protein geranylgeranylation (ISS)
GO component: Rab-protein geranylgeranyltransferase complex (ISS)
Domains: Geranylgeranyl transferase type-2 subunit beta; Prenyltransferase/squalene oxidase; Terpenoid cyclases/protein prenyltransferase alpha-alpha toroid